MNXR143893: reaction in the MetaNetX namespace

Reaction: casticin (MNXM103563) + UDP-alpha-D-glucose (MNXM1364019) = UDP (MNXM1102128) + H(+) (MNXM1) + 3,6,7,4'-tetramethylquercetagetin 3'-O-beta-D-glucoside (MNXM45781)
Mass and charge balanced.
Compounds:
- casticin (MNXM103563; chebi:69355), C19H18O8, charge 0, SMILES COC1=C(O)C=C(C2=C(OC)C(=O)C3=C(O)C(OC)=C(OC)C=C3O2)C=C1
- UDP-alpha-D-glucose (MNXM1364019; chebi:58885), C15H22N2O17P2, charge -2, SMILES O=C1C=CN([C@@H]2O[C@H](COP(=O)([O-])OP(=O)([O-])O[C@H]3O[C@H](CO)[C@@H](O)[C@H](O)[C@H]3O)[C@@H](O)[C@H]2O)C(=O)N1
- UDP (MNXM1102128; chebi:58223), C9H11N2O12P2, charge -3, SMILES O=C1C=CN([C@@H]2O[C@H](COP(=O)([O-])OP(=O)([O-])[O-])[C@@H](O)[C@H]2O)C(=O)N1
- H(+) (MNXM1; mnx:PROTON), H, charge 1, SMILES [H+]
- 3,6,7,4'-tetramethylquercetagetin 3'-O-beta-D-glucoside (MNXM45781; metacycM:CPD-14887), C25H28O13, charge 0, SMILES COC1=CC=C(C2=C(OC)C(=O)C3=C(O)C(OC)=C(OC)C=C3O2)C=C1O[C@@H]1O[C@H](CO)[C@@H](O)[C@H](O)[C@H]1O
EC numbers: 2.4.1

The same reaction in each source database:
- MetaCyc RXN-13875: UDP-alpha-D-glucose + 3,6,7,4'-tetramethylquercetagetin => 3,6,7,4'-tetramethylquercetagetin 3'-O-beta-D-glucoside + UDP + H+
- ModelSEED rxn48440: UDP-glucose + 3,6,7,4'-tetramethylquercetagetin = UDP + 3,6,7,4'-tetramethylquercetagetin 3'-O-beta-D-glucoside
